4-hydroxy-L-proline (cpd29747) in ModelSEED biochemistry

formula C5H9NO3, charge 0; SMILES O=C([O-])[C@@H]1CC(O)C[NH2+]1; InChIKey PMMYEEVYMWASQN-BKLSDQPFSA-N

Synonyms: (2S)-4-hydroxypyrrolidinium-2-carboxylate

ChEBI 58419

Formed in:
- H+ + FADH2 + 3-Hydroxy-L-1-pyrroline-5-carboxylate => FAD + 4-hydroxy-L-proline (rxn30702)
- Na+ [inside] + 4-hydroxy-L-proline [inside] <=> Na+ [outside] + 4-hydroxy-L-proline [outside] (rxn56836)
- H+ [inside] + 4-hydroxy-L-proline [inside] <=> H+ [outside] + 4-hydroxy-L-proline [outside] (rxn56970)
Consumed in:
- NAD + 4-hydroxy-L-proline <=> NADH + 2 H+ + 4-Oxoproline (rxn48845)